# DTX1 (deltex E3 ubiquitin ligase 1)

Organism: Homo sapiens
Source: UbiBrowser, known E3 ligase substrates

E3 family: RING

Substrates (2):
- MAP3K1 (mitogen-activated protein kinase kinase kinase 1): PMID 9590294
- DTX1 (deltex E3 ubiquitin ligase 1): PMID 12670957
